EC 2.3.1.180: beta-ketoacyl-[acyl-carrier-protein] synthase III (BRENDA) (part 7 of 12)
Reaction: acetyl-CoA + a malonyl-[acyl-carrier protein] = an acetoacetyl-[acyl-carrier protein] + CoA + CO2

IC50 (continued):
- 0.0157 mM for 2-[5-(furan-2-yl)-3-(4-methylphenyl)-4,5-dihydro-1H-pyrazol-1-yl]-4-(4-methoxyphenyl)-1,3-thiazole (pH 7.0, temperature not specified in the publication); Escherichia coli [Yang 2012]
- 0.0165 mM for 2,4-dichloro-6-[(E)-[[4-(3,4-dichlorophenyl)-1,3-thiazol-2-yl]hydrazono]methyl]phenol; Escherichia coli [BRENDA reference 702601]
- 0.0169 mM for 2-(3-bromophenyl)-5-((2-methyl-5-nitro-1H-imidazol-1-yl)methyl)-1,3,4-oxadiazole (pH 7.0, temperature not specified in the publication); Escherichia coli [Li 2012]
- 0.017 mM for (5R)-4-hydroxy-5-[[4'-(hydroxymethyl)biphenyl-4-yl]methyl]-3,5-dimethylthiophen-2(5H)-one; Mycobacterium tuberculosis [Castillo 2008]
- 0.017 mM for 1-(2-bromobenzyl)-5-[(3-methoxybenzyl)oxy]-1H-indole-2-carboxylic acid (pH 7.0, 37°C); Francisella tularensis subsp. holarctica [Wen 2009]
- 0.017 mM for 5-[(2,6-dichlorobenzyl)oxy]-1-(4-methoxybenzyl)-1H-indole-2-carboxylic acid (pH 7.0, 37°C); Francisella tularensis subsp. holarctica [Wen 2009]
- 0.017 mM for 5-[(2-bromobenzyl)oxy]-1-(4-methoxybenzyl)-1H-indole-2-carboxylic acid (pH 7.0, 37°C); Francisella tularensis subsp. holarctica [Wen 2009]
- 0.0173 mM for 1-[3-(4-methoxyphenyl)-5-(4-methylphenyl)-4,5-dihydro-1H-pyrazol-1-yl]ethanone (pH not specified in the publication, temperature not specified in the publication); Escherichia coli [Lv 2010]
- 0.0177 mM for 3-(biphenyl-4-ylmethyl)-1,3-thiazolidine-2-thione (IC50: 0.0177 mM); Escherichia coli [Alhamadsheh 2007a]
- 0.0177 mM for 3-[4-(4-cyclopentylphenoxy)benzyl]-1,3-thiazolidine-2-thione; Escherichia coli [Alhamadsheh 2007a]
- 0.0177 mM for 3-[[4-(4-cyclopentylphenoxy)phenyl]methyl]-1,3-thiazolidine-2-thione (pH not specified in the publication, temperature not specified in the publication); Escherichia coli [Alhamadsheh 2008]
- 0.0177 mM for 4-(4-biphenyl-4-ylcyclohexyl)-1,3-thiazolidine-2-thione (IC50: 0.0177 mM); Escherichia coli [Alhamadsheh 2007a]
- 0.0183 mM for 2-amino-6-(naphthalen-2-ylsulfonyl)quinazolin-4-ol; Plasmodium falciparum [Lee 2009c]
- 0.0184 mM for 2-[5-(furan-2-yl)-3-(4-methylphenyl)-4,5-dihydro-1H-pyrazol-1-yl]-1,3-thiazol-4(5H)-one (pH 7.0, temperature not specified in the publication); Escherichia coli [Yang 2012]
- 0.0186 mM for 2-(4-fluorophenyl)-5-((2-methyl-5-nitro-1H-imidazol-1-yl)methyl)-1,3,4-oxadiazole (pH 7.0, temperature not specified in the publication); Escherichia coli [Li 2012]
- 0.019 mM for (5R)-4-hydroxy-5-[[4'-(hydroxymethyl)biphenyl-4-yl]methyl]-3,5-dimethylthiophen-2(5H)-one; Mycobacterium tuberculosis [Castillo 2008]
- 0.0196 mM for 1-[3,5-bis(4-methoxyphenyl)-4,5-dihydro-1H-pyrazol-1-yl]ethanone (pH not specified in the publication, temperature not specified in the publication); Escherichia coli [Lv 2010]
- 0.0197 mM for 2-[3-(4-bromophenyl)-5-(furan-2-yl)-4,5-dihydro-1H-pyrazol-1-yl]-4-(4-methoxyphenyl)-1,3-thiazole (pH 7.0, temperature not specified in the publication); Escherichia coli [Yang 2012]
- 0.0198 mM for (E)-1-(2-methyl-5-nitro-1H-imidazol-1-yl)propan-2-yl 3-(4-(dimethylamino)phenyl)acrylate (pH 7.0, temperature not specified in the publication); Escherichia coli [Zhang 2011]
- 0.02 mM for 5-[(4-methoxybenzyl)oxy]-1-[4-(trifluoromethyl)benzyl]-1H-indole-2-carboxylic acid (pH 7.0, 37°C); Francisella tularensis subsp. holarctica [Wen 2009]
- 0.0207 mM for 3-(pyridin-3-ylmethyl)-1,3-thiazolidin-2-one; Escherichia coli [Alhamadsheh 2007a]
- 0.0207 mM for 3-(pyridin-3-ylmethyl)-1,3-thiazolidin-2-one (IC50: 0.0207 mM); Escherichia coli [Alhamadsheh 2007a]
- 0.0216 mM for 3-(2-phenylethyl)-1,3-thiazolidin-2-one 1,1-dioxide; Plasmodium falciparum [Alhamadsheh 2007a]
- 0.0216 mM for 3-(2-phenylethyl)-1,3-thiazolidin-2-one 1,1-dioxide (IC50: 0.0216 mM); Plasmodium falciparum [Alhamadsheh 2007a]
- 0.0218 mM for 1-(5-bromo-2-hydroxybenzyl)-1-(2-chlorophenyl)-3-phenylurea (pH 7.0, temperature not specified in the publication); Escherichia coli [Li 2011a]
- 0.022 mM for 2-[3-phenoxy-4-(1H-pyrazol-4-yl)benzoylamino]benzoic acid (IC50 is 0.022 mM); Enterococcus faecalis [Nie 2005]
- 0.022 mM for 5-[[4-(hydroxyamino)phenyl]sulfonyl]-1,3-thiazol-2-amine; Plasmodium falciparum [Lee 2009c]
- 0.0223 mM for 2-[3-(4-fluorophenyl)-5-(furan-2-yl)-4,5-dihydro-1H-pyrazol-1-yl]-4-phenyl-1,3-thiazole (pH 7.0, temperature not specified in the publication); Escherichia coli [Yang 2012]
- 0.0225 mM for bis[4-(1-methylethyl)phenyl] sulfone; Plasmodium falciparum [Lee 2009c]
- 0.0233 mM for 2-[3-(4-bromophenyl)-5-(thiophen-2-yl)-4,5-dihydro-1H-pyrazol-1-yl]-4-phenyl-1,3-thiazole (pH 7.0, temperature not specified in the publication); Escherichia coli [Yang 2012]
- 0.024 mM for (Z)-ethyl 2-(4-(benzyloxy)phenyl)-3-(2,4-dibromophenylamino)acrylate (pH 7.0, temperature not specified in the publication); Escherichia coli [Li 2011b]
- 0.025 mM for 2-[4-(4-methylpiperazin-1-yl)-3-phenoxybenzoylamino]benzoic acid (IC50 is 0.025 mM); Enterococcus faecalis [Nie 2005]
- 0.0258 mM for 1-phenylethyl (2Z)-3-[(4,5-dimethyl-2-oxido-1,3,2-dioxaphospholan-2-yl)oxy]but-2-enoate; Plasmodium falciparum [Lee 2009c]
- 0.026 mM for 1-(2,6-dichlorobenzyl)-5-[(3-methoxybenzyl)oxy]-1H-indole-2-carboxylic acid (pH 7.0, 37°C); Francisella tularensis subsp. holarctica [Wen 2009]
- 0.0269 mM for 3-bromo-N-(4-phenyl-1,3-thiazol-2-yl)benzamide (pH 7.0, 37°C, recombinant His-tagged enzyme); Escherichia coli [Li 2014]
- 0.0271 mM for 2-[3-(4-bromophenyl)-5-(thiophen-2-yl)-4,5-dihydro-1H-pyrazol-1-yl]-1,3-thiazol-4(5H)-one (pH 7.0, temperature not specified in the publication); Escherichia coli [Yang 2012]
- 0.0272 mM for 3-[(4-aminophenyl)sulfonyl]-5-methylbenzene-1,2-diol; Plasmodium falciparum [Lee 2009c]
- 0.0275 mM for (E)-1-(2-methyl-5-nitro-1H-imidazol-1-yl)propan-2-yl 3-(3-bromophenyl)acrylate (pH 7.0, temperature not specified in the publication); Escherichia coli [Zhang 2011]
- 0.028 mM for (Z)-ethyl 2-(4-(benzyloxy)phenyl)-3-(2-chlorophenylamino)acrylate (pH 7.0, temperature not specified in the publication); Escherichia coli [Li 2011b]
- 0.0283 mM for 2-(4-chlorophenyl)-5-((2-methyl-5-nitro-1H-imidazol-1-yl)methyl)-1,3,4-oxadiazole (pH 7.0, temperature not specified in the publication); Escherichia coli [Li 2012]
- 0.0285 mM for secnidazole (pH 7.0, temperature not specified in the publication); Escherichia coli [Zhang 2011]
- 0.0293 mM for N-[4-(4-bromophenyl)-1,3-thiazol-2-yl]-4-fluorobenzamide (pH 7.0, 37°C, recombinant His-tagged enzyme); Escherichia coli [Li 2014]
- 0.0301 mM for octyl-CoA disulfide; Mycobacterium tuberculosis [Alhamadsheh 2007b]
- 0.0306 mM for 2-[3-(4-methoxyphenyl)-5-(thiophen-2-yl)-4,5-dihydro-1H-pyrazol-1-yl]-4-phenyl-1,3-thiazole (pH 7.0, temperature not specified in the publication); Escherichia coli [Yang 2012]
- 0.0314 mM for 1-[5-(2-chlorophenyl)-3-(4-methoxyphenyl)-4,5-dihydro-1H-pyrazol-1-yl]ethanone (pH not specified in the publication, temperature not specified in the publication); Escherichia coli [Lv 2010]
- 0.0343 mM for (E)-1-(2-methyl-5-nitro-1H-imidazol-1-yl)propan-2-yl 3-(4-chlorophenyl)acrylate (pH 7.0, temperature not specified in the publication); Escherichia coli [Zhang 2011]
- 0.0347 mM for N-[4-(4-bromophenyl)-1,3-thiazol-2-yl]-4-chlorobenzamide (pH 7.0, 37°C, recombinant His-tagged enzyme); Escherichia coli [Li 2014]
- 0.036 mM for 1-[4-(trifluoromethyl)benzyl]-5-[[4-(trifluoromethyl)benzyl]oxy]-1H-indole-2-carboxylic acid (pH 7.0, 37°C); Francisella tularensis subsp. holarctica [Wen 2009]
- 0.0374 mM for 1-(5-bromo-2-hydroxybenzyl)-1-(2-fluorophenyl)-3-phenylurea (pH 7.0, temperature not specified in the publication); Escherichia coli [Li 2011a]
- 0.038 mM for 2-[4-(3,5-dimethylpiperazin-1-yl)-3-phenoxybenzoylamino]benzoic acid (IC50 is 0.038 mM); Enterococcus faecalis [Nie 2005]
- 0.0382 mM for 2,2'-(benzene-1,3-diyldisulfonyl)dibenzene-1,4-diol; Plasmodium falciparum [Lee 2009c]
- 0.0384 mM for 4-fluoro-N-(4-phenyl-1,3-thiazol-2-yl)benzamide (pH 7.0, 37°C, recombinant His-tagged enzyme); Escherichia coli [Li 2014]
- 0.0396 mM for 4-chloro-2-[(E)-[[4-(3,4-dichlorophenyl)-1,3-thiazol-2-yl]hydrazono]methyl]phenol; Escherichia coli [BRENDA reference 702601]
- 0.04 mM for (5R)-5-dodecyl-4-hydroxy-3,5-dimethylthiophen-2(5H)-one; Mycobacterium tuberculosis [Castillo 2008]
- 0.04 mM for 1-(4-carboxybenzyl)-5-[[2-fluoro-6-(trifluoromethyl)benzyl]oxy]-1H-indole-2-carboxylic acid (pH 7.0, 37°C); Francisella tularensis subsp. holarctica [Wen 2009]
- 0.0401 mM for (E)-1-(2-methyl-5-nitro-1H-imidazol-1-yl)propan-2-yl 3-(2-bromophenyl)acrylate (pH 7.0, temperature not specified in the publication); Escherichia coli [Zhang 2011]
- 0.0405 mM for 2-((2-methyl-5-nitro-1H-imidazol-1-yl)methyl)-5-(4-nitrophenyl)-1,3,4-oxadiazol (pH 7.0, temperature not specified in the publication); Escherichia coli [Li 2012]
- 0.041 mM for 1-(5-bromo-2-hydroxybenzyl)-1-(4-bromophenyl)-3-phenylurea (pH 7.0, temperature not specified in the publication); Escherichia coli [Li 2011a]
- 0.0418 mM for 4-chloro-N-(4-phenyl-1,3-thiazol-2-yl)benzamide (pH 7.0, 37°C, recombinant His-tagged enzyme); Escherichia coli [Li 2014]
- 0.042 mM for 1-(5-carboxypentyl)-5-[[2-fluoro-6-(trifluoromethyl)benzyl]oxy]-1H-indole-2-carboxylic acid (pH 7.0, 37°C); Francisella tularensis subsp. holarctica [Wen 2009]
- 0.043 mM for (E)-ethyl 2-(4-(benzyloxy)phenyl)-3-(4-bromophenylamino)acrylate (pH 7.0, temperature not specified in the publication); Escherichia coli [Li 2011b]
- 0.043 mM for 2-(3-phenoxybenzoylamino)thiophene-3-carboxylic acid (IC50 is 0.043 mM); Enterococcus faecalis [Nie 2005]
- 0.0434 mM for 4-bromo-2-[(E)-[[4-(3,4-dichlorophenyl)-1,3-thiazol-2-yl]hydrazono]methyl]phenol; Escherichia coli [BRENDA reference 702601]
- 0.0434 mM for Cinnamic acid (pH 7.0, temperature not specified in the publication); Escherichia coli [Zhang 2011]
- 0.0438 mM for 2-(4-bromophenyl)-5-((2-methyl-5-nitro-1H-imidazol-1-yl)methyl)-1,3,4-oxadiazole (pH 7.0, temperature not specified in the publication); Escherichia coli [Li 2012]
- 0.0467 mM for 1-[3-(4-methoxyphenyl)-5-phenyl-4,5-dihydro-1H-pyrazol-1-yl]ethanone (pH not specified in the publication, temperature not specified in the publication); Escherichia coli [Lv 2010]
- 0.0481 mM for 4-bromo-N-[4-(4-bromophenyl)-1,3-thiazol-2-yl]benzamide (pH 7.0, 37°C, recombinant His-tagged enzyme); Escherichia coli [Li 2014]
- 0.0481 mM for N-(4-[[4-(acetylamino)phenyl]sulfonyl]phenyl)-2-hydroxybenzamide; Plasmodium falciparum [Lee 2009c]
- 0.0489 mM for (E)-1-(2-methyl-5-nitro-1H-imidazol-1-yl)propan-2-yl 3-(naphthalen-1-yl)acrylate (pH 7.0, temperature not specified in the publication); Escherichia coli [Zhang 2011]
- 0.0494 mM for 3-(4-phenoxybenzyl)-1,3-thiazolidin-2-one 1,1-dioxide; Plasmodium falciparum [Alhamadsheh 2007a]
- 0.0494 mM for 3-(biphenyl-4-ylmethyl)-1,3-thiazolidin-2-one 1,1-dioxide (IC50: 0.0494 mM); Plasmodium falciparum [Alhamadsheh 2007a]
- 0.0515 mM for 1-(2-chlorophenyl)-1-(3,5-dibromo-2-hydroxybenzyl)-3-phenylurea (pH 7.0, temperature not specified in the publication); Escherichia coli [Li 2011a]
- 0.0537 mM for 4-methylphenyl naphthalen-2-yl sulfone; Plasmodium falciparum [Lee 2009c]
- 0.0555 mM for 3-(2-phenylethyl)-1,3-thiazolidine-2-thione; Plasmodium falciparum [Alhamadsheh 2007a]
- 0.0555 mM for 3-(2-phenylethyl)-1,3-thiazolidine-2-thione (IC50: 0.0555 mM); Plasmodium falciparum [Alhamadsheh 2007a]
- 0.0556 mM for 3-(4-phenoxybenzyl)-1,3-thiazolidine-2-thione; Plasmodium falciparum [Alhamadsheh 2007a]
- 0.0556 mM for 3-(biphenyl-4-ylmethyl)-1,3-thiazolidine-2-thione (IC50: 0.0556 mM); Plasmodium falciparum [Alhamadsheh 2007a]
- 0.0564 mM for 1-(5-bromo-2-hydroxybenzyl)-1-(2-bromophenyl)-3-phenylurea (pH 7.0, temperature not specified in the publication); Escherichia coli [Li 2011a]
- 0.0571 mM for CoA methyldisulfide (pH 7.4, 23°C); Escherichia coli [Alhamadsheh 2007c]
- 0.0571 mM for methyl-CoA disulfide; Escherichia coli [Alhamadsheh 2007b]
- 0.0576 mM for 2,4-dichloro-6-[(E)-[[4-(4-chlorophenyl)-1,3-thiazol-2-yl]hydrazono]methyl]phenol; Escherichia coli [BRENDA reference 702601]
- 0.0591 mM for N'-[(1E,2E)-3-(4-methoxyphenyl)prop-2-en-1-ylidene]-2,3-dihydro-1,4-benzodioxine-5-carbohydrazide (pH 7.4, 37°C); Escherichia coli [Song 2014]
- 0.0616 mM for 3-benzyl-1,3-thiazolidine-2-thione; Plasmodium falciparum [Alhamadsheh 2007a]
- 0.0616 mM for 3-benzyl-1,3-thiazolidine-2-thione (IC50: 0.0616 mM); Plasmodium falciparum [Alhamadsheh 2007a]
- 0.0629 mM for 2-(tert-butylsulfonyl)-1-(2,4-dichlorophenyl)ethanone; Plasmodium falciparum [Lee 2009c]
- 0.0638 mM for 2-[(4-aminophenyl)sulfonyl]benzene-1,4-diol; Plasmodium falciparum [Lee 2009c]
- 0.0671 mM for 3-(4-phenoxybenzyl)-1,3-thiazolidin-2-one; Plasmodium falciparum [Alhamadsheh 2007a]
- 0.0671 mM for 3-(biphenyl-4-ylmethyl)-1,3-thiazolidin-2-one (IC50: 0.0671 mM); Plasmodium falciparum [Alhamadsheh 2007a]
- 0.0676 mM for 3-benzyl-1,3-thiazolidin-2-one 1,1-dioxide; Plasmodium falciparum [Alhamadsheh 2007a]
- 0.0676 mM for 3-benzyl-1,3-thiazolidin-2-one 1,1-dioxide (IC50: 0.0676 mM); Plasmodium falciparum [Alhamadsheh 2007a]
- 0.0717 mM for 1-(3,5-dibromo-2-hydroxybenzyl)-1-(4-fluorophenyl)-3-phenylurea (pH 7.0, temperature not specified in the publication); Escherichia coli [Li 2011a]
- 0.0734 mM for 3-(pyridin-3-ylmethyl)-1,3-thiazolidine-2-thione; Plasmodium falciparum [Alhamadsheh 2007a]
- 0.0734 mM for 3-(pyridin-3-ylmethyl)-1,3-thiazolidine-2-thione (IC50: 0.0734 mM); Plasmodium falciparum [Alhamadsheh 2007a]
- 0.075 mM for thiolactomycin; Plasmodium falciparum, Mycobacterium tuberculosis [Lee 2009c, Al-Balas 2009]
- 0.0784 mM for 2,4-dibromo-6-[(E)-[[4-(4-chlorophenyl)-1,3-thiazol-2-yl]hydrazono]methyl]phenol; Escherichia coli [BRENDA reference 702601]
- 0.0784 mM for 3-(pyridin-3-ylmethyl)-1,3-thiazolidin-2-one; Plasmodium falciparum [Alhamadsheh 2007a]
- 0.0784 mM for 3-(pyridin-3-ylmethyl)-1,3-thiazolidin-2-one (IC50: 0.0784 mM); Plasmodium falciparum [Alhamadsheh 2007a]
- 0.08 mM for (5R)-4-hydroxy-3,5-dimethyl-5-tetradecylthiophen-2(5H)-one; Mycobacterium tuberculosis [Castillo 2008]
- 0.08 mM for (5R)-4-hydroxy-3,5-dimethyl-5-tridecylthiophen-2(5H)-one; Mycobacterium tuberculosis [Castillo 2008]
- 0.0857 mM for (E)-N'-((E)-3-phenylallylidene)-2,3-dihydrobenzo[b][1,4]-dioxine-2-carbohydrazide (pH 7.4, 37°C); Escherichia coli [Song 2014]
- 0.0899 mM for 2-[3-(4-methoxyphenyl)-5-(thiophen-2-yl)-4,5-dihydro-1H-pyrazol-1-yl]-1,3-thiazol-4(5H)-one (pH 7.0, temperature not specified in the publication); Escherichia coli [Yang 2012]
- 0.0909 mM for 3-benzyl-1,3-thiazolidin-2-one; Plasmodium falciparum [Alhamadsheh 2007a]
- 0.0909 mM for 3-benzyl-1,3-thiazolidin-2-one (IC50: 0.0909 mM); Plasmodium falciparum [Alhamadsheh 2007a]
- 0.1 mM for 3-(2-phenylethyl)-1,3-thiazolidine-2-thione (IC50: 0.1 mM, above); Escherichia coli [Alhamadsheh 2007a]
- 0.1 mM for 3-(biphenyl-4-ylmethyl)-1,3-thiazolidine-2-thione (IC50: 0.1 mM, above); Escherichia coli [Alhamadsheh 2007a]
- 0.1 mM for 3-(pyridin-3-ylmethyl)-1,3-thiazolidine-2-thione (IC50: 0.1 mM, above); Escherichia coli [Alhamadsheh 2007a]
- 0.1 mM for 3-benzyl-1,3-thiazolidine-2-thione (IC50: 0.1 mM, above); Escherichia coli [Alhamadsheh 2007a]
- 0.1 mM for 3-methyl-1,3-thiazolidin-2-one 1,1-dioxide (IC50: 0.1 mM, above); Plasmodium falciparum, Escherichia coli [Alhamadsheh 2007a]
- 0.1 mM for 3-methyl-1,3-thiazolidine-2-thione (IC50: 0.1 mM, above); Plasmodium falciparum, Escherichia coli [Alhamadsheh 2007a]
- 0.1 mM for 3-propyl-1,3-thiazolidin-2-one 1,1-dioxide (IC50: 0.1 mM, above); Plasmodium falciparum, Escherichia coli [Alhamadsheh 2007a]
- 0.1 mM for 3-propyl-1,3-thiazolidine-2-thione (IC50: 0.1 mM, above); Plasmodium falciparum, Escherichia coli [Alhamadsheh 2007a]
- 0.1 mM for N'-[(1E,2E)-3-(2-fluorophenyl)prop-2-en-1-ylidene]-2,3-dihydro-1,4-benzodioxine-5-carbohydrazide (above, pH 7.4, 37°C); Escherichia coli [Song 2014]
- 0.1 mM for N-(4-phenyl-1,3-thiazol-2-yl)benzamide (above, pH 7.0, 37°C, recombinant His-tagged enzyme); Escherichia coli [Li 2014]
- 0.1 mM for N-[4-(4-bromophenyl)-1,3-thiazol-2-yl]benzamide (above, pH 7.0, 37°C, recombinant His-tagged enzyme); Escherichia coli [Li 2014]
- 0.1 mM for thiolactomycin (weak inhibition, IC50 is above 0.1 mM); Staphylococcus aureus [He 2002]
- 0.11 mM for thiolactomycin; Escherichia coli [Castillo 2008]
- 0.1146 mM for 4-chloro-2-[(4-hydroxyphenyl)sulfonyl]phenol; Plasmodium falciparum [Lee 2009c]
- 0.1575 mM for 4-methylphenyl phenyl sulfone; Plasmodium falciparum [Lee 2009c]
- 0.1598 mM for methyl 5-benzyl-2-(2-bromoacetamido)thiazole-4-carboxylate; Mycobacterium tuberculosis [Al-Balas 2009]
- 0.16 mM for 2-(4-bromo-3-diethylsulfamoyl-5-methylbenzoylamino)-benzoic acid (IC50 is 0.16 mM); Enterococcus faecalis [Nie 2005]
- 0.1646 mM for (Z)-1-methyl-2-phenylethenyl phenyl sulfone; Plasmodium falciparum [Lee 2009c]
- 0.185 mM for 2-(3-phenoxy-4-piperazin-1-ylbenzoylamino)benzoic acid (IC50 is 0.185 mM); Enterococcus faecalis [Nie 2005]
- 0.1926 mM for 2-[(4-methylphenyl)sulfonyl]benzene-1,4-diol; Plasmodium falciparum [Lee 2009c]
- 0.1952 mM for N-(3-chlorophenyl)benzenesulfonamide; Plasmodium falciparum [Lee 2009c]
- 0.2 mM for cerulenin (the IC50 is 0.2 mM); Streptococcus pneumoniae [Khandekar 2001]
- 0.29 mM for 3-(3-phenoxybenzoylamino)pyridine-2-carboxylic acid (IC50 is 0.290 mM); Enterococcus faecalis [Nie 2005]
- 0.4477 mM for (E)-2-(2,6-dimethylphenyl)ethenyl phenyl sulfone; Plasmodium falciparum [Lee 2009c]
- 0.7 mM for thiolactomycin (uncompetitive, IC50 is 0.7 mM); Pisum sativum [Jones 2003]
- 0.718 mM for 5-benzyl-2-(2-bromoacetamido)thiazole-4-carboxylic acid; Mycobacterium tuberculosis [Al-Balas 2009]
- 1 mM for (9E)-N-[(4-aminophenyl)sulfonyl]undec-9-enamide (above); Plasmodium falciparum [Lee 2009c]
- 1 mM for 2-(3-phenoxybenzoylamino)nicotinic acid (IC50 is above 1.0 mM); Enterococcus faecalis [Nie 2005]
- 1 mM for 4-amino-N-(5,6-dimethoxypyrimidin-4-yl)benzenesulfonamide (above); Plasmodium falciparum [Lee 2009c]

KM:
- Michaelis-Menten kinetics; Cuphea lanceolata [Brueck 1996]
- kinetics; Escherichia coli, Cuphea wrightii [Verwoert 1995, Abbadi 2000a]
- 0.0003 mM for isobutyryl-CoA (pH 7.2, 30°C, recombinant enzyme); Staphylococcus aureus [He 2002]
- 0.0004 mM for isobutyryl-CoA (pH 7.0, 30°C, recombinant His-tagged enzyme); Streptomyces glaucescens [Han 1998]
- 0.0007 mM for butyryl-CoA (pH 7.0, 30°C, recombinant His-tagged enzyme); Streptomyces glaucescens [Han 1998]
- 0.0014 mM for acetyl-CoA (pH 7.6, 30°C, recombinant His-tagged wild-type enzyme); Cuphea wrightii [Abbadi 2000a]
- 0.0023 mM for butyryl-CoA (pH 7.2, 30°C, recombinant enzyme); Staphylococcus aureus [He 2002]
- 0.0024 mM for acetyl-CoA (pH 7.0, 30°C, recombinant His-tagged enzyme); Streptomyces glaucescens [Han 1998]
- 0.0037 mM for malonyl-[acyl-carrier protein] (pH 7.0, 30°C, recombinant His-tagged enzyme); Streptomyces glaucescens [Han 1998]
- 0.0041 mM for malonyl-ACP (pH 7.6, 30°C, recombinant His-tagged wild-type enzyme); Cuphea wrightii [Abbadi 2000a]
- 0.005 mM for malonyl-[acyl-carrier protein] (pH 7.0, 37°C, recombinant enzyme); Escherichia coli [Heath 1996]
- 0.0053 mM for isovaleryl-CoA (30°C); Listeria monocytogenes [Singh 2009]
- 0.0062 mM for acetyl-CoA (pH 7.2, 30°C, recombinant enzyme); Staphylococcus aureus [He 2002]
- 0.0063 mM for 2-methylbutyryl-CoA (10°C); Listeria monocytogenes [Singh 2009]
- 0.009 mM for malonyl-[acyl-carrier protein] (pH 7.6, 30°C); Pisum sativum [Jones 2003]
- 0.011 mM for 2-methylbutyryl-CoA (30°C); Listeria monocytogenes [Singh 2009]
- 0.013-0.014 mM for isovaleryl-CoA (pH 7.0, 30°C, recombinant enzyme); Staphylococcus aureus [Qiu 2005]
- 0.013-0.021 mM for hexanoyl-CoA (pH 7.0, 30°C, recombinant enzyme); Staphylococcus aureus [Qiu 2005]
- 0.016 mM for acetyl-CoA (pH 7.6, 30°C); Pisum sativum [Jones 2003]
- 0.0169 mM for isovaleryl-CoA (10°C); Listeria monocytogenes [Singh 2009]
- 0.0186 mM for malonyl-[acyl-carrier protein] (pH 7.0, recombinant enzyme); Streptococcus pneumoniae [Khandekar 2001]
- 0.019 mM for acetyl-CoA (pH 7.0, 30°C, recombinant enzyme); Staphylococcus aureus [Qiu 2005]
- 0.02-0.022 mM for butyryl-CoA (pH 7.0, 30°C, recombinant enzyme); Staphylococcus aureus [Qiu 2005]
- 0.024-0.037 mM for isobutyryl-CoA (pH 7.0, 30°C, recombinant enzyme); Staphylococcus aureus [Qiu 2005]
- 0.0243 mM for isobutyryl-CoA (30°C); Listeria monocytogenes [Singh 2009]
- 0.0307 mM for isobutyryl-CoA (10°C); Listeria monocytogenes [Singh 2009]
- 0.04 mM for acetyl-CoA (pH 7.0, 37°C, recombinant enzyme); Escherichia coli [Heath 1996]
- 0.0403 mM for acetyl-CoA (pH 7.0, recombinant enzyme); Streptococcus pneumoniae [Khandekar 2001]
- 0.045 mM for acetyl-CoA (pH 7.0, 25°C, recombinant enzyme from Brassica napus seeds); Escherichia coli [Verwoert 1995]
- 0.0985 mM for acetyl-CoA (30°C); Listeria monocytogenes [Singh 2009]

kcat:
- 0.0007 s-1 for acetyl-CoA (30°C); Listeria monocytogenes [Singh 2009]
- 0.018 s-1 for isovaleryl-CoA (10°C); Listeria monocytogenes [Singh 2009]
- 0.102 s-1 for isobutyryl-CoA (10°C); Listeria monocytogenes [Singh 2009]
- 0.105 s-1 for 2-methylbutyryl-CoA (10°C); Listeria monocytogenes [Singh 2009]
- 0.12 s-1 for isovaleryl-CoA (30°C); Listeria monocytogenes [Singh 2009]
- 0.27 s-1 for acetyl-CoA (pH 7.2, 30°C, recombinant enzyme); Staphylococcus aureus [He 2002]
- 0.32 s-1 for isobutyryl-CoA (30°C); Listeria monocytogenes [Singh 2009]
- 0.46 s-1 for 2-methylbutyryl-CoA (30°C); Listeria monocytogenes [Singh 2009]
- 0.72 s-1 for butyryl-CoA (pH 7.2, 30°C, recombinant enzyme); Staphylococcus aureus [He 2002]
- 1.63 s-1 for isobutyryl-CoA (pH 7.2, 30°C, recombinant enzyme); Staphylococcus aureus [He 2002]
- 15.5-30.5 s-1 for isovaleryl-CoA (pH 7.0, 30°C, recombinant enzyme); Staphylococcus aureus [Qiu 2005]
- 20.9-41.6 s-1 for butyryl-CoA (pH 7.0, 30°C, recombinant enzyme); Staphylococcus aureus [Qiu 2005]
- 25.5-41.7 s-1 for hexanoyl-CoA (pH 7.0, 30°C, recombinant enzyme); Staphylococcus aureus [Qiu 2005]
- 28-47.1 s-1 for isobutyryl-CoA (pH 7.0, 30°C, recombinant enzyme); Staphylococcus aureus [Qiu 2005]
- 3.13 s-1 for acetyl-CoA (pH 7.0, 30°C, recombinant enzyme); Staphylococcus aureus [Qiu 2005]
- 3.8 s-1 for butyryl-CoA (pH 7.0, 30°C, recombinant enzyme); Staphylococcus aureus [Qiu 2005]
- 4.4-7.2 s-1 for acetyl-CoA (pH 7.0, 30°C, recombinant enzyme); Staphylococcus aureus [Qiu 2005]
- 8.1 s-1 for hexanoyl-CoA (pH 7.0, 30°C, recombinant enzyme); Staphylococcus aureus [Qiu 2005]

kcat/KM:
- 0.17 mM-1 s-1 for acetyl-CoA (30°C); Listeria monocytogenes [Singh 2009]
- 1.67 mM-1 s-1 for isovaleryl-CoA (10°C); Listeria monocytogenes [Singh 2009]
- 13.3 mM-1 s-1 for isobutyryl-CoA (30°C); Listeria monocytogenes [Singh 2009]
- 23.3 mM-1 s-1 for isovaleryl-CoA (30°C); Listeria monocytogenes [Singh 2009]
- 3.33 mM-1 s-1 for isobutyryl-CoA (10°C); Listeria monocytogenes [Singh 2009]
- 41.7 mM-1 s-1 for 2-methylbutyryl-CoA (30°C); Listeria monocytogenes [Singh 2009]
- 6.67 mM-1 s-1 for 2-methylbutyryl-CoA (10°C); Listeria monocytogenes [Singh 2009]

Specific activity:
- activity of the recombinant wild-type or N291D mutant enzymes in seed extracts of Brassica napus and of Cuphea lanceolata; Cuphea wrightii [Abbadi 2000b]
- activity of the recombinant wild-type or mutant N291D enzymes in seed extracts of Brassica napus and of Cuphea lanceolata; Cuphea wrightii [Abbadi 2000b]
- activity of wild-type embryo and those from transgenic plants; Brassica napus [Dehesh 2001]
- analysis of fatty acid content of the wild-type strain; Lactococcus lactis ssp. lactis [Lai 2003]
- assay for the Mycobacterium tuberculosis FabH (mtFabH) enzyme involved in a key initiation step in the synthesis of mycolic acids, which are an integral component of the cell wall. The assay eliminates the need for the cumbersome washing steps or specialty scintillation proximity assay beads and the preparation of acyl-carrier proteins required in other assay formats. This discontinuous assay involves the reduction of radiolabled long-chain beta-ketoacyl CoA product to its dihydroxy derivative, which partitions into a nonpolar phase for quantitation, while the reduced radiolabeled substrate derivative remains in the aqueous phase; Mycobacterium tuberculosis [Sachdeva 2008c]
- recombinant enzyme in Brassica napus seeds; Escherichia coli [Verwoert 1995]
- substrate specificities of FabH1 and FabH2; Bacillus subtilis [Choi 2000a]
- substrate specificity; Streptococcus pneumoniae [Khandekar 2001]
- substrate specificity of the purified His-tagged enzyme; Mycobacterium tuberculosis [Choi 2000b]
- 0.000001 µmol/min/mg (purified recombinant enzyme, primer substrate acetyl-CoA); Staphylococcus aureus [Qiu 2005]
- 0.000003 µmol/min/mg (purified recombinant enzyme, primer substrate lauroyl-CoA); Staphylococcus aureus [Qiu 2005]
- 0.000005 µmol/min/mg (purified recombinant enzyme, primer substrate palmitoyl-CoA); Staphylococcus aureus [Qiu 2005]
- 0.000006 µmol/min/mg (purified recombinant enzyme, primer substrate 2-methylcrotonyl-CoA); Staphylococcus aureus [Qiu 2005]
- 0.000013 µmol/min/mg (purified recombinant enzyme, primer substrate propionyl-CoA); Staphylococcus aureus [Qiu 2005]
- 0.000015 µmol/min/mg (purified recombinant enzyme, primer substrate isovaleryl-CoA); Staphylococcus aureus [Qiu 2005]
- 0.000022 µmol/min/mg (purified recombinant enzyme, primer substrate butyryl-CoA); Staphylococcus aureus [Qiu 2005]
- 0.000024 µmol/min/mg (purified recombinant enzyme, primer substrate hexanoyl-CoA); Staphylococcus aureus [Qiu 2005]
- 0.000031 µmol/min/mg (purified recombinant enzyme, primer substrate isobutyryl-CoA); Staphylococcus aureus [Qiu 2005]
- 0.000106 µmol/min/mg (wild-type leaves); Nicotiana tabacum [Dehesh 2001]
- 0.00013 µmol/min/mg (acetyl transacetylase activity, recombinant strain JT2038); Escherichia coli K-12 [Tsay 1992]
- 0.00013 µmol/min/mg (purified His-tagged enzyme, substrate lauroyl-CoA); Mycobacterium tuberculosis [Choi 2000b]
- 0.004 µmol/min/mg (purified His-tagged recombinant enzyme); Escherichia coli [Heath 1996]
- 0.005 µmol/min/mg (purified recombinant enzyme, substrates acetyl-CoA and malonyl-[acyl-carrier-protein]); Streptococcus pneumoniae [Khandekar 2001]
- 0.0062 µmol/min/mg (transgenic leaves transformed with the Cuphea glaucescens enzyme, average value); Nicotiana tabacum [Dehesh 2001]
- 0.016 µmol/min/mg (substrate isovaleryl-CoA, pH 7, 37°C); Bacillus subtilis [Choi 2000c]
- 0.024 µmol/min/mg (acetoacetyl-ACP synthase activity, recombinant strain JT2038); Escherichia coli K-12 [Tsay 1992]
- 0.024 µmol/min/mg (purified recombinant His-tagged isoyzme FabH1, primer substrate acetyl-CoA); Bacillus subtilis [Choi 2000a]
- 0.058 µmol/min/mg (substrate isobutanoyl-CoA, pH 7, 37°C); Bacillus subtilis [Choi 2000c]
- 0.105 µmol/min/mg (purified recombinant His-tagged isoyzme FabH2, primer substrate acetyl-CoA); Bacillus subtilis [Choi 2000a]
- 0.155 µmol/min/mg (purified recombinant His-tagged isoyzme FabH1, primer substrate 2-methylbutyryl-CoA); Bacillus subtilis [Choi 2000a]
- 0.162 µmol/min/mg (purified recombinant His-tagged isoyzme FabH2, primer substrate isovaleryl-CoA); Bacillus subtilis [Choi 2000a]
- 0.2 µmol/min/mg (purified recombinant His-tagged mutant R306A); Cuphea wrightii [Abbadi 2000a]
- 0.8 µmol/min/mg (purified recombinant His-tagged mutant H261R); Cuphea wrightii [Abbadi 2000a]
- 1.9 µmol/min/mg (purified recombinant His-tagged mutant R150A); Cuphea wrightii [Abbadi 2000a]
- 3.5 µmol/min/mg (purified recombinant His-tagged mutant R266A); Cuphea wrightii [Abbadi 2000a]
- 5.9 µmol/min/mg (purified recombinant enzyme); Escherichia coli [Khandekar 2000]
- 7 µmol/min/mg (purified enzyme); Spinacia oleracea [Clough 1992]
- 7 µmol/min/mg (purified recombinant His-tagged wild-type enzyme); Cuphea wrightii [Abbadi 2000a]

References:
[Clough 1992] Clough, R.; Matthis, A.L.; Barnum, S.R.; Jaworski, J.G. Purification and characterization of 3-ketoacyl-acyl carrier protein synthase III from spinach. A condensing enzyme utilizing acetyl-coenzyme A to initiate fatty acid synthesis (1992), J. Biol. Chem., 267, 20992-20998.
[Verwoert 1995] Verwoert, I.I.G.S.; van der Linden, K.H.; Walsh, M.C.; Nijkamp, H.J.J.; Stuitje, A.R. Modification of Brassica napus seed oil by expression of the Escherichia coli fabH gene, encoding 3-ketoacyl-acyl carrier protein synthase III (1995), Plant Mol. Biol., 27, 875-886.
[Han 1998] Han, L.; Lobo, S.; Reynolds, K.A. Characterization of beta-ketoacyl-acyl carrier protein synthase III from Streptomyces glaucescens and its role in initiation of fatty acid biosynthesis (1998), J. Bacteriol., 180, 4481-4486.
[Choi 2000a] Choi, K.H.; Heath, R.J.; Rock, C.O. beta-ketoacyl-acyl carrier protein synthase III (FabH) is a determining factor in branched-chain fatty acid biosynthesis (2000), J. Bacteriol., 182, 365-370.
[Khandekar 2001] Khandekar, S.S.; Gentry, D.R.; Van Aller, G.S.; Warren, P.; Xiang, H.; Silverman, C.; Doyle, M.L.; Chambers, P.A.; Konstantinidis, A.K.; Brandt, M.; Daines, R.A.; Lonsdale, J.T. Identification, substrate specificity, and inhibition of the Streptococcus pneumoniae beta-ketoacyl-acyl carrier protein synthase III (FabH) (2001), J. Biol. Chem., 276, 30024-30030.
[He 2002] He, X.; Reynolds, K.A. Purification, characterization, and identification of novel inhibitors of the beta-ketoacyl-acyl carrier protein synthase III (FabH) from Staphylococcus aureus (2002), Antimicrob. Agents Chemother., 46, 1310-1318.
[Lai 2003] Lai, C.Y.; Cronan, J.E. beta-Ketoacyl-acyl carrier protein synthase III (FabH) is essential for bacterial fatty acid synthesis (2003), J. Biol. Chem., 278, 51494-51503.
[Qiu 2005] Qiu, X.; Choudhry, A.E.; Janson, C.A.; Grooms, M.; Daines, R.A.; Lonsdale, J.T.; Khandekar, S.S. Crystal structure and substrate specificity of the beta-ketoacyl-acyl carrier protein synthase III (FabH) from Staphylococcus aureus (2005), Protein Sci., 14, 2087-2094.
[Khandekar 2000] Khandekar, S.S.; Konstantinidis, A.K.; Silverman, C.; Janson, C.A.; McNulty, D.E.; Nwagwu, S.; Van Aller, G.S.; Doyle, M.L.; Kane, J.F.; Qiu, X.; Lonsdale, J. Expression, purification, and crystallization of the Escherichia coli selenomethionyl beta-ketoacyl-acyl carrier protein synthase III (2000), Biochem. Biophys. Res. Commun., 270, 100-107.
[Abbadi 2000a] Abbadi, A.; Brummel, M.; Schutt, B.S.; Slabaugh, M.B.; Schuch, R.; Spener, F. Reaction mechanism of recombinant 3-oxoacyl-(acyl-carrier-protein) synthase III from Cuphea wrightii embryo, a fatty acid synthase type II condensing enzyme (2000), Biochem. J., 345, 153-160.
[Tsay 1992] Tsay, J.T.; Oh, W.; Larson, T.J.; Jackowski, S.; Rock, C.O. Isolation and characterization of the beta-ketoacyl-acyl carrier protein synthase III gene (fabH) from Escherichia coli K-12 (1992), J. Biol. Chem., 267, 6807-6814.
[Heath 1996] Heath, R.J.; Rock, C.O. Inhibition of beta-ketoacyl-acyl carrier protein synthase III (FabH) by acyl-acyl carrier protein in Escherichia coli (1996), J. Biol. Chem., 271, 10996-11000.
[Choi 2000b] Choi, K.H.; Kremer, L.; Besra, G.S.; Rock, C.O. Identification and substrate specificity of beta-ketoacyl (acyl carrier protein) synthase III (mtFabH) from Mycobacterium tuberculosis (2000), J. Biol. Chem., 275, 28201-28207.
[Nie 2005] Nie, Z.; Perretta, C.; Lu, J.; Su, Y.; Margosiak, S.; Gajiwala, K.S.; Cortez, J.; Nikulin, V.; Yager, K.M.; Appelt, K.; Chu, S. Structure-based design, synthesis, and study of potent inhibitors of beta-ketoacyl-acyl carrier protein synthase III as potential antimicrobial agents (2005), J. Med. Chem., 48, 1596-1609.
[Abbadi 2000b] Abbadi, A.; Brummel, M.; Spener, F. Knockout of the regulatory site of 3-ketoacyl-ACP synthase III enhances short- and medium-chain acyl-ACP synthesis (2000), Plant J., 24, 1-9.
[Dehesh 2001] Dehesh, K.; Tai, H.; Edwards, P.; Byrne, J.; Jaworski, J.G. Overexpression of 3-ketoacyl-acyl-carrier protein synthase IIIs in plants reduces the rate of lipid synthesis (2001), Plant Physiol., 125, 1103-1114.
[Brueck 1996] Brueck, F.M.; Brummel, M.; Schuch, R.; Spener, F. In-vitro evidence for feed-back regulation of beta-ketoacyl-acyl carrier protein synthase III in medium-chain fatty acid biosynthesis (1996), Planta, 198, 271-278.
[Jones 2003] Jones, A.L.; Gane, A.M.; Herbert, D.; Willey, D.L.; Rutter, A.J.; Kille, P.; Dancer, J.E.; Harwood, J.L. beta-Ketoacyl-acyl carrier protein synthase III from pea (Pisum sativum L.): properties, inhibition by a novel thiolactomycin analogue and isolation of a cDNA clone encoding the enzyme (2003), Planta, 216, 752-761.
[Alhamadsheh 2007a] Alhamadsheh, M.M.; Waters, N.C.; Huddler, D.P.; Kreishman-Deitrick, M.; Florova, G.; Reynolds, K.A. Synthesis and biological evaluation of thiazolidine-2-one 1,1-dioxide as inhibitors of Escherichia coli beta-ketoacyl-ACP-synthase III (FabH) (2007), Bioorg. Med. Chem. Lett., 17, 879-883.
[Alhamadsheh 2007b] Alhamadsheh, M.M.; Musayev, F.; Komissarov, A.A.; Sachdeva, S.; Wright, H.T.; Scarsdale, N.; Florova, G.; Reynolds, K.A. Alkyl-CoA disulfides as inhibitors and mechanistic probes for FabH enzymes (2007), Chem. Biol., 14, 513-524.
[Sachdeva 2008c] Sachdeva, S.; Reynolds, K.A. Mycobacterium tuberculosis beta-ketoacyl acyl carrier protein synthase III (mtFabH) assay: principles and method (2008), Methods Mol. Med., 142, 205-213.
[Castillo 2008] Castillo, Y.P.; Perez, M.A. Bacterial beta-ketoacyl-acyl carrier protein synthase III (FabH): an attractive target for the design of new broad-spectrum antimicrobial agents (2008), Mini Rev. Med. Chem., 8, 36-45.
[BRENDA reference 702601] BRENDA reference 702601 
[Singh 2009] Singh, A.K.; Zhang, Y.M.; Zhu, K.; Subramanian, C.; Li, Z.; Jayaswal, R.K.; Gatto, C.; Rock, C.O.; Wilkinson, B.J. FabH selectivity for anteiso branched-chain fatty acid precursors in low-temperature adaptation in Listeria monocytogenes (2009), FEMS Microbiol. Lett., 301, 188-192.
[Lee 2009c] Lee, P.J.; Bhonsle, J.B.; Gaona, H.W.; Huddler, D.P.; Heady, T.N.; Kreishman-Deitrick, M.; Bhattacharjee, A.; McCalmont, W.F.; Gerena, L.; Lopez-Sanchez, M.; Roncal, N.E.; Hudson, T.H.; Johnson, J.D.; Prigge, S.T.; Waters, N.C. Targeting the fatty acid biosynthesis enzyme, beta-ketoacyl-acyl carrier protein synthase III (PfKASIII), in the identification of novel antimalarial agents (2009), J. Med. Chem., 52, 952-963.
[Al-Balas 2009] Al-Balas, Q.; Anthony, N.G.; Al-Jaidi, B.; Alnimr, A.; Abbott, G.; Brown, A.K.; Taylor, R.C.; Besra, G.S.; McHugh, T.D.; Gillespie, S.H.; Johnston, B.F.; Mackay, S.P.; Coxon, G.D. Identification of 2-aminothiazole-4-carboxylate derivatives active against Mycobacterium tuberculosis H37Rv and the beta-ketoacyl-ACP synthase mtFabH (2009), PLoS ONE, 4, e5617.
[Wen 2009] Wen, L.; Chmielowski, J.N.; Bohn, K.C.; Huang, J.K.; Timsina, Y.N.; Kodali, P.; Pathak, A.K. Functional expression of Francisella tularensis FabH and FabI, potential antibacterial targets (2009), Protein Expr. Purif., 65, 83-91.
[Lv 2010] Lv, P.C.; Sun, J.; Luo, Y.; Yang, Y.; Zhu, H.L. Design, synthesis, and structure-activity relationships of pyrazole derivatives as potential FabH inhibitors (2010), Bioorg. Med. Chem. Lett., 20, 4657-4660.
[Yang 2012] Yang, Y.S.; Zhang, F.; Gao, C.; Zhang, Y.B.; Wang, X.L.; Tang, J.F.; Sun, J.; Gong, H.B.; Zhu, H.L. Discovery and modification of sulfur-containing heterocyclic pyrazoline derivatives as potential novel class of beta-ketoacyl-acyl carrier protein synthase III (FabH) inhibitors (2012), Bioorg. Med. Chem. Lett., 22, 4619-4624.
[Li 2011a] Li, Z.L.; Li, Q.S.; Zhang, H.J.; Hu, Y.; Zhu, D.D.; Zhu, H.L. Design, synthesis and biological evaluation of urea derivatives from o-hydroxybenzylamines and phenylisocyanate as potential FabH inhibitors (2011), Bioorg. Med. Chem., 19, 4413-4420.
[Li 2011b] Li, H.Q.; Luo, Y.; Zhu, H.L. Discovery of vinylogous carbamates as a novel class of beta-ketoacyl-acyl carrier protein synthase III (FabH) inhibitors (2011), Bioorg. Med. Chem., 19, 4454-4459.
[Zhang 2011] Zhang, H.J.; Zhu, D.D.; Li, Z.L.; Sun, J.; Zhu, H.L. Synthesis, molecular modeling and biological evaluation of beta-ketoacyl-acyl carrier protein synthase III (FabH) as novel antibacterial agents (2011), Bioorg. Med. Chem., 19, 4513-4519.
[Li 2012] Li, Y.; Luo, Y.; Hu, Y.; Zhu, D.D.; Zhang, S.; Liu, Z.J.; Gong, H.B.; Zhu, H.L. Design, synthesis and antimicrobial activities of nitroimidazole derivatives containing 1,3,4-oxadiazole scaffold as FabH inhibitors (2012), Bioorg. Med. Chem., 20, 4316-4322.
[Song 2014] Song, X.; Yang, Y.; Zhao, J.; Chen, Y. Synthesis and antibacterial activity of cinnamaldehyde acylhydrazone with a 1,4-benzodioxan fragment as a novel class of potent beta-ketoacyl-acyl carrier protein synthase III (FabH) inhibitor (2014), Chem. Pharm. Bull., 62, 1110-1118.
[Li 2014] Li, J.R.; Li, D.D.; Wang, R.R.; Sun, J.; Dong, J.J.; Du, Q.R.; Fang, F.; Zhang, W.M.; Zhu, H.L. Design and synthesis of thiazole derivatives as potent FabH inhibitors with antibacterial activity (2014), Eur. J. Med. Chem., 75, 438-447.
[Alhamadsheh 2008] Alhamadsheh, M.; Waters, N.; Sachdeva, S.; Lee, P.; Reynolds, K. Synthesis and biological evaluation of novel sulfonyl-naphthalene-1,4-diols as FabH inhibitors (2008), Bioorg. Med. Chem. Lett., 18, 6402-6405 .
[Alhamadsheh 2007c] Alhamadsheh, M.; Musayev, F.; Komissarov, A.; Sachdeva, S.; Wright, H.; Scarsdale, N.; Florova, G.; Reynolds, K. Alkyl-CoA disulfides as inhibitors and mechanistic probes for FabH enzymes (2007), Chem. Biol., 14, 513-524 .
[Choi 2000c] Choi, K.; Heath, R.; Rock, C. beta-Ketoacyl-acyl carrier protein synthase III (FabH) is a determining factor in branched-chain fatty acid biosynthesis (2000), J. Bacteriol., 182, 365-370 .